Candoxatril (JAN/USAN/INN)
KEGG drug D01070

Properties
* Formula: C29H41NO7
* Exact mass: 515.2883
* Mol weight: 515.64

Efficacy
* Antihypertensive, Neprilysin inhibitor

Targets
* MME (CD10)

Pathways of the targets
* Renin-angiotensin system (hsa04614)

Class
* Cardiovascular agent
* DG03345  Neprilysin inhibitor

Classification
* Drug groups > Cardiovascular agent > DG03345  Neprilysin inhibitor
* Target-based classification of drugs > Peptidases and inhibitors > Metallo peptidases > Family M13 > MME (CD10)

Cross-references
* CAS: 123122-55-4
* PubChem: 7848133
* LigandBox: D01070
* NIKKAJI: J391.069E
